Source: MetaCyc pathway diagram

Processes:
1. lys + NADPH + O2 => H2O + N6-hydroxy-L-lysine + NADP+
   catalysed by: IucD
2. N6-hydroxy-L-lysine + acetyl-CoA => coenzyme A + N6-acetyl-N6-hydroxy-L-lysine
   catalysed by: IucB
3. citrate + N6-acetyl-N6-hydroxy-L-lysine + ATP => diphosphate + AMP + N1-citryl-N6-acetyl-N6-hydroxy-L-lysine + H+
   catalysed by: IucA
4. N1-citryl-N6-acetyl-N6-hydroxy-L-lysine + N6-acetyl-N6-hydroxy-L-lysine + ATP => AMP + diphosphate + aerobactin + H+
   catalysed by: IucC

The pathway described above is: aerobactin biosynthesis

Identifier: AEROBACTINSYN-PWY
